# rno-miR-21-5p

Organism: Rattus norvegicus
Source: miRTarBase
Content: experimentally tested microRNA to target interactions; genes are those of the organism named

Repressed targets with strong evidence (11):
- Pten (phosphatase and tensin homolog): Western blot; Microarray, qRT-PCR, Western blot; qRT-PCR, Western blot; PMID 19167416, 17478730, 21176238, 23812090, 25689721
- Ski (Ski proto-oncogene): Luciferase reporter assay, Microarray, qRT-PCR, Western blot (site auuuacacuuuuguuauaagcua); Luciferase reporter assay, Microarray, qRT-PCR, Western blot; PMID 24388835
- Pdcd4 (programmed cell death 4): Luciferase reporter assay, Western blot (site GUGUGGGGUGUUCUGAUAAGCUAC); Western blot, qRT-PCR, GFP reporter assay, Luciferase reporter assay (site GUGUGGGGUGUUCUGAUAAGCUACUUUCUA); Immunocytochemistry, Immunofluorescence, Luciferase reporter assay, qRT-PCR, Western blot (site GUGUGGGGUGUUCUGAUAAGCUA); Luciferase reporter assay, Mass spectrometry, qRT-PCR, Western blot; Luciferase reporter assay, Western blot, qRT-PCR, GFP reporter assay, Immunocytochemistry, Immunofluorescence, Other, Mass spectrometry; PMID 19158092, 19336275, 22565856, 24237305, 19167416, 19706597, 21162128
- Peli1 (pellino E3 ubiquitin protein ligase 1): qRT-PCR, Western blot; PMID 21162128
- Tiam1 (TIAM Rac1 associated GEF 1): qRT-PCR, Western blot; PMID 21162128
- Timp3 (TIMP metallopeptidase inhibitor 3): qRT-PCR, Western blot; PMID 25484256
- Cdip1 (cell death-inducing p53 target 1): Luciferase reporter assay, Western blotting, qRT-PCR; PMID 33391474
- Angpt1 (angiopoietin 1): qRT-PCR, Western blot; PMID 25598202
- Faslg (Fas ligand): Immunofluorescence, In situ hybridization, Luciferase reporter assay, qRT-PCR, Western blot; PMID 20840605
- Smad7 (SMAD family member 7): Luciferase reporter assay, qRT-PCR, Western blot; Luciferase reporter assay, Western blotting; PMID 26968995, 34040396
- Rela (RELA proto-oncogene, NF-kB subunit): ChIP-seq, Luciferase reporter assay, Microarray, qRT-PCR, Western blot; PMID 23846691
